Relations of Homo sapiens FKBP14 in Comparative Toxicogenomics Database, through Pathway Commons
Gene-to-gene relations here were derived automatically, often by joining two papers through a shared chemical. They need not mean that one gene acts on the other.

FKBP14 has its expression controlled by NOG [PMID 27188386].
FKBP14 is affected by 17beta-hydroxy-5alpha-androstan-3-one [PMID 29581250]; 2,3,7,8-tetrachlorodibenzodioxine [PMID 16443690, 18495758, 20106945, 21632981, 33387578, 34747641]; 2-methylcholine [PMID 21179406]; CGP 52608 [PMID 28238834]; Polystyrenes [PMID 25102311]; Resveratrol [PMID 23557933]; all-trans-retinoic acid [PMID 21934132]; aristolochic acid A [PMID 33212167]; benzo[a]pyrene [PMID 19770486, 20106945, 21632981]; benzo[a]pyrene diol epoxide I [PMID 20018196]; bis(2-ethylhexyl) phthalate [PMID 31163220]; bisphenol A [PMID 25181051, 29275510, 33376534, 34947998]; butan-1-ol [PMID 29432896]; cobalt dichloride [PMID 19376846]; crocidolite asbestos [PMID 29523930]; cyclosporin A [PMID 20106945, 21632981, 25562108, 27989131]; deguelin [PMID 33512557]; dorsomorphin [PMID 27188386]; doxorubicin [PMID 29803840]; entinostat [PMID 27188386]; ivermectin [PMID 32959892]; methyl methanesulfonate [PMID 23649840]; methylmercury chloride [PMID 28001369]; paraquat [PMID 15458575, 35182771]; perfluorooctanoic acid [PMID 26879310].
FKBP14 is affected by phenylmercury acetate [PMID 26272509, 27188386]; picoxystrobin [PMID 33512557]; rotenone [PMID 33512557]; sunitinib [PMID 31533062]; trichostatin A [PMID 24935251, 26272509, 27188386]; valproic acid [PMID 19136453, 23179753, 24383497, 24935251, 26272509, 27188386 and 2 more]; vorinostat [PMID 27188386].
FKBP14 is in a complex with RORA.